DNAJC15: innate immunity interactions
Curated in InnateDB. Organism: Homo sapiens.

- DNAJC15 interacts with ELAVL1 (physical association; DNAJC15 rna). anti bait coimmunoprecipitation, epithelial cell, cervical cell line, PMID 19322201
- DNAJC15 interacts with POLR2F (transcriptional regulation; DNAJC15 dna). chromatin immunoprecipitation assay, lymphocyte, Burkitt lymphoma cell line, PMID 23994473